A biochemical reaction

[Equation]
(R)-S-Lactoylglutathione + H2O <=> Glutathione + (R)-Lactate

[Compounds]
* H2O (C00001, H2O)
* Glutathione (C00051, C10H17N3O6S)
* (R)-Lactate (C00256, C3H6O3)
* (R)-S-Lactoylglutathione (C03451, C13H21N3O8S)

[Substrate-product pairs]
* Glutathione / (R)-S-Lactoylglutathione (RC00004)
* (R)-Lactate / (R)-S-Lactoylglutathione (RC00137)

[Pathways]
* Pyruvate metabolism (map00620)
* Metabolic pathways (map01100)

This reaction is (R)-S-lactoylglutathione hydrolase.
KEGG reaction R01736

[Enzymes]
* hydroxyacylglutathione hydrolase (EC 3.1.2.6)

[Orthologs]
* hydroxyacylglutathione hydrolase (gloB, gloC, K01069): human HAGH, HAGHL; budding yeast GLO2, GLO4; Arabidopsis GLX2-4, GLX2-5, GLX2-1, GLY2; E. coli gloB, gloC

[Cross-references]
* RHEA: 25248
